Sulfur metabolism in Acetobacter tropicalis
Subsystem of Ankrah2021 - Genome scale metabolic model of Drosophila gut microbe Acetobacter tropicalis (BioModels MODEL2002040004), a genome-scale metabolic model of Acetobacter tropicalis. It holds 9 reactions and 4 genes.

- Reduced FMN + Isethionic acid + O2 → FMN + Glycolaldehyde + H2O + H+ + Sulfite in the cytoplasm. FMNH2-dependent monooxygenase (EC 1.14.14.5), encoded by AtDm6_3220.
- 5 H+ + 3 NADPH + Sulfite → 3 H2O + Hydrogen sulfide + 3 NADP+ in the cytoplasm. Sulfite reductase (NADPH2) (EC 1.8.2.2, 1.8.1.2), encoded by AtDm6_2972.
- Reduced FMN + methanesulfonate + O2 → Formaldehyde + FMN + H2O + H+ + Sulfite in the cytoplasm. FMNH2-dependent monooxygenase (methanesulfonate) (EC 1.14.14.5), encoded by AtDm6_3220.
- ethanesulfonate + Reduced FMN + O2 → Acetaldehyde + FMN + H2O + H+ + Sulfite in the cytoplasm. FMNH2-dependent monooxygenase (ethanesulfonate) (EC 1.14.14.5), encoded by AtDm6_3220.
- butanesulfonate + Reduced FMN + O2 → Butanal + FMN + H2O + H+ + Sulfite in the cytoplasm. FMNH2-dependent monooxygenase (butanesulfonate) (EC 1.14.14.5), encoded by AtDm6_3220.
- Reduced FMN + Hexanesulfonate + O2 → FMN + H2O + H+ + Hexanal + Sulfite in the cytoplasm. FMNH2 dependent monooxygenase  pentanesulfonate (EC 1.14.14.5), encoded by AtDm6_3220.
- Reduced FMN + O2 + sulfoacetate → FMN + Glyoxylate + H2O + H+ + Sulfite in the cytoplasm. FMNH2-dependent monooxygenase (sulfoacetate) (EC 1.14.14.5), encoded by AtDm6_3220.
- 3'-Phosphoadenylyl sulfate + Reduced thioredoxin → 2 H+ + Adenosine 3,5-bisphosphate + Sulfite + Oxidized thioredoxin in the cytoplasm. Phosphoadenylyl-sulfate reductase (thioredoxin) (EC 1.8.4.8), encoded by AtDm6_2964.
- H2O + Adenosine 3,5-bisphosphate → AMP + Phosphate in the cytoplasm. 3',5'-bisphosphate nucleotidase (EC 3.1.3.7), encoded by AtDm6_2463.